MNXR164725: reaction in the MetaNetX namespace

Reaction: a 7-(5-amino-3,6-dioxocyclohexa-1,4-dien-1-yl)-7-hydroxy-2,6-dimethyl-3,5-dioxoheptanoyl-[naphthomycin PKS] + 5 malonyl-CoA + 5 (S)-methylmalonyl-CoA + 18 H(+) + 8 NADPH = 10 CO2 + 8 NADP(+) + 10 CoA + a tetradecaketide-[naphthomycin-PKS] + 6 H2O
Mass and charge balanced.
Compounds:
- a 7-(5-amino-3,6-dioxocyclohexa-1,4-dien-1-yl)-7-hydroxy-2,6-dimethyl-3,5-dioxoheptanoyl-[naphthomycin PKS] (MNXM1089792; metacycM:Ox-Tetraketide-Naphthomycin-PKS), C29H40N4O14PS*2, charge -1, SMILES [*]N[C@@H](COP(=O)([O-])OCC(C)(C)[C@@H](O)C(=O)NCCC(=O)NCCSC(=O)C(C)C(=O)CC(=O)C(C)C(O)C1=CC(=O)C=C(N)C1=O)C([*])=O
- malonyl-CoA (MNXM1106093; chebi:57384), C24H33N7O19P3S, charge -5, SMILES CC(C)(COP(=O)([O-])OP(=O)([O-])OC[C@H]1O[C@@H](N2C=NC3=C2N=CN=C3N)[C@H](O)[C@@H]1OP(=O)([O-])[O-])[C@@H](O)C(=O)NCCC(=O)NCCSC(=O)CC(=O)[O-]
- (S)-methylmalonyl-CoA (MNXM1107904; chebi:57327), C25H35N7O19P3S, charge -5, SMILES C[C@@H](C(=O)[O-])C(=O)SCCNC(=O)CCNC(=O)[C@H](O)C(C)(C)COP(=O)([O-])OP(=O)([O-])OC[C@H]1O[C@@H](N2C=NC3=C2N=CN=C3N)[C@H](O)[C@@H]1OP(=O)([O-])[O-]
- H(+) (MNXM1; mnx:PROTON), H, charge 1, SMILES [H+]
- NADPH (MNXM738702; chebi:57783), C21H26N7O17P3, charge -4, SMILES NC(=O)C1=CN([C@@H]2O[C@H](COP(=O)([O-])OP(=O)([O-])OC[C@H]3O[C@@H](N4C=NC5=C4N=CN=C5N)[C@H](OP(=O)([O-])[O-])[C@@H]3O)[C@@H](O)[C@H]2O)C=CC1
- CO2 (MNXM13; chebi:16526), CO2, charge 0, SMILES O=C=O
- NADP(+) (MNXM5; chebi:58349), C21H25N7O17P3, charge -3, SMILES NC(=O)C1=CC=C[N+]([C@@H]2O[C@H](COP(=O)([O-])OP(=O)([O-])OC[C@H]3O[C@@H](N4C=NC5=C4N=CN=C5N)[C@H](OP(=O)([O-])[O-])[C@@H]3O)[C@@H](O)[C@H]2O)=C1
- CoA (MNXM727276; chebi:57287), C21H32N7O16P3S, charge -4, SMILES CC(C)(COP(=O)([O-])OP(=O)([O-])OC[C@H]1O[C@@H](N2C=NC3=C2N=CN=C3N)[C@H](O)[C@@H]1OP(=O)([O-])[O-])[C@@H](O)C(=O)NCCC(=O)NCCS
- a tetradecaketide-[naphthomycin-PKS] (MNXM744050; metacycM:Tetradecaketide-Naphthomycin-PKS), C54H74N4O18PS*2, charge -1, SMILES [*]N[C@@H](COP(=O)([O-])OCC(C)(C)[C@@H](O)C(=O)NCCC(=O)NCCSC(=O)/C(C)=C/C=C/C=C/C(C)C(O)CC(=O)/C(C)=C/CC(O)/C=C/C(C)C(O)C(C)/C=C(\C)C(=O)C1=C(O)C(C)C(O)C2=C1C(=O)C=C(N)C2=O)C([*])=O
- H2O (WATER; mnx:WATER), H2O, charge 0, SMILES [H]O[H]
EC numbers: 2.3.1

The same reaction in each source database:
- MetaCyc RXN-20305: a 7-(5-amino-3,6-dioxocyclohexa-1,4-dien-1-yl)-7-hydroxy-2,6-dimethyl-3,5-dioxoheptanoyl-[naphthomycin PKS] + 5 (S)-methylmalonyl-CoA + 5 malonyl-CoA + 8 NADPH + 18 H+ => a tetradecaketide-[naphthomycin-PKS] + 10 coenzyme A + 8 NADP+ + 10 CO2 + 6 H2O
